Curated chemical-gene interactions, Comparative Toxicogenomics Database
Organism: Anopheles gambiae

Interactions in context:
- ACE-1 protein mutant form results in decreased susceptibility to the compound (PMID 25471264)
- PARA protein mutant form promotes the reaction [ACE-1 protein mutant form results in decreased susceptibility to the compound] (PMID 25471264)
- ACE1 gene mutant form results in decreased susceptibility to the compound (PMID 17915512)

Compound: chlorpyrifos-methyl (MeSH C007031)
